CAR-NK Cells: From Natural Basis to Design for Kill
CAR-NK Cells: From Natural Basis to Design for Kill. Muhammad Babar Khawar, et al. Front Immunol. 2021;12:707542. PMC8712563, F1

Different ways of NK-cell mediated tumor killing and immune system modulation: (A) NK cells are capable of enhancing the antigen presentation to T cells by killing the immature DC while promoting the IFN-γ and TNF-α mediated maturation of DC. (B) NK cells can specifically recognize the cells that lack the expression of self-MHC class I molecules (Missing-self). (C) ADCC can kill the target cell. (D) Fas/FasL pathway is a very effective NK cell-mediated cell killing as the binding of FasL to Fas results in delivering a “death signal” to the target cell that undergoes apoptosis shortly. (E) Cytokine pathway can exert anti-tumor potential as Cytokines such as NK cells secret several cytokines such as TNF-α. (F) NK cell receptors NKG2D are capable of recognizing the “induced-self” ligands that are express at a very high rate in response to the activation of tumor-associated pathways. (G) Checkpoint blockade may inhibit NK cell suppression by preventing the interaction of NK cell inhibitory receptors with their ligands. (H) As a result of adoptive NK cells transfer, the mismatch between donor and recipient, inhibitory KIRs, NK cells eliminate the allogeneic tumor cells that lack self-MHC. (I) CAR-NK cells designed specifically to target overexpressed tumor antigens are also useful in eliminating the specific tumor cells. (J) Specifically designed bispecific molecules are also being utilized to specifically eliminate tumor cells as these special molecules bind to activating NK cell receptors on one arm and tumor antigens on the other. (K) NK cells can enhance or diminish macrophage and T cell activities via IFN-γ and IL-10 production.
